Floating-Harbor syndrome
KEGG disease H02082
Category: Congenital malformation

Floating-Harbor syndrome is a rare syndrome characterized by short stature, characteristic face, and an expressive speech delay. Mutations in SRCAP, encoding chromatin-remodeling factor, cause this disease.

## Genes
- SRCAP (Snf2 related CREBBP activator protein)

## Classification
- Human diseases in ICD-11 classification > 20 Developmental anomalies > Multiple developmental anomalies or syndromes > LD2F  Syndromes with multiple structural anomalies, without predominant body system involvement

## Cross-references
- ICD-11: LD2F.1Y
- MeSH: C537062
- OMIM: 136140

## References
- Hendrickx JJ et al. Floating-Harbor syndrome associated with middle ear abnormalities. Am J Med Genet A 152A:161-4 (2010) doi:10.1002/ajmg.a.33033
- Hood RL et al. Mutations in SRCAP, encoding SNF2-related CREBBP activator protein, cause Floating-Harbor syndrome. Am J Hum Genet 90:308-13 (2012) doi:10.1016/j.ajhg.2011.12.001
